MNXR168652: reaction in the MetaNetX namespace

Reaction: (5Z,8Z,11Z,14Z)-eicosatetraenoate (MNXM1107770) + sphing-4-enine (MNXM1364421) = N-(5Z,8Z,11Z,14Z-eicosatetraenoyl)-sphing-4-enine (MNXM147176) + H2O (WATER)
Mass and charge balanced.

The same reaction in each source database:
- Rhea 45348: N-(5Z,8Z,11Z,14Z-eicosatetraenoyl)-sphing-4-enine + H2O = sphing-4-enine + (5Z,8Z,11Z,14Z)-eicosatetraenoate
